# SLFN14
Organism: Homo sapiens

Complexes listed under this subunit:
1. SLFN14 x2 [PDB; PDB:9nyy, PDB:9jr9, PDB:9uie, PDB:9jn9]